Pathway: UMP biosynthesis via salvage pathway
Organism: Deinococcus deserti (strain DSM 17065 / CIP 109153 / LMG 22923 / VCD115)

Class: Pyrimidine metabolism

Sub-pathway: UMP from uridine
Step 1 of 1: Uridine kinase, gene udk (Deide_00390), UniProt C1CXN1, EC 2.7.1.48
  uridine + ATP = UMP + ADP + H(+) [RHEA:16825]
  cytidine + ATP = CMP + ADP + H(+) [RHEA:24674]
  Location: Cytoplasm
  Evidence for the pathway: by sequence model
